Carotenoid and apocarotenoid biosynthetic pathway in higher plants
Broomrape infestation in carrot (Daucus carota): Changes in carotenoid gene expression and carotenoid accumulation in the parasitic weed Phelipanche aegyptiaca and its host. Sewar Emran, et al. Sci Rep. 2020;10:324. PMC6962276, F1

Carotenoid and apocarotenoid biosynthetic pathway in higher plants. The carrot genes investigated in this study are indicated in bold underlined style.
